Regulated entity: DLL4
Type: protein
Organism: Homo sapiens
Identifier: Q9NR61
Protein name: Delta-like protein 4

Curated causal relations that act on it:
- VEGFA (Vascular endothelial growth factor A, long form) increases the expression of DLL4 by transcriptional regulation (indirect).
  Evidence (PMID 22426001; Homo sapiens): Activation triggered by vegf-a (also known as vegf) has been shown to induce expression of thenotchligand dll4 in angiogenic vessels.
- MIB1 (E3 ubiquitin-protein ligase MIB1) up-regulates the activity of DLL4 by ubiquitination.
  Evidence (PMID 16140393; Homo sapiens): Mib physically interacts with Delta and promotes its ubiquitination and internalization [66], which have been shown to up-regulate Notch activity.